Maturation of spike protein

Organism: Homo sapiens
Source: Reactome R-HSA-9683686; GO: viral protein processing (GO:0019082)

Spike protein of SARS-Cov is subject to N-glycosylation and palmitoylation. The chaperone calnexin exclusively helps with protein folding. The end product is a homotrimer (Nal et al, 2005).
PMID: 15831954

Part of: Translation of Structural Proteins

Steps, following the curated links (steps without a link are placed after those that make their inputs):

(1) Spike protein gets N-glycosylated
Reaction: nucleotide-sugar + nascent Spike -> N-glycan Spike + nucleoside 5'-diphosphate(3−) + H+
Compartment: endoplasmic reticulum lumen
Glycosyltransferases in the endoplasmatic reticulum are responsible for the attachment of numerous high-mannose N-glycans on the SARS-CoV-1 spike protein. After virion assembly and release these glycosidations are required for fusion with host cells (Krokhin et al, 2003; Nal et al, 2005; Ritchie et al, 2010).
Where:
  N-glycan Spike: with N-glycosylated residue at 1056, N-glycosylated residue at 1080, N-glycosylated residue at 109, N-glycosylated residue at 1140, N-glycosylated residue at 1155, N-glycosylated residue at 1176, N-glycosylated residue at 118, N-glycosylated residue at 119, N-glycosylated residue at 158, N-glycosylated residue at 227, N-glycosylated residue at 269, N-glycosylated residue at 318, N-glycosylated residue at 330, N-glycosylated residue at 357, N-glycosylated residue at 589, N-glycosylated residue at 699, N-glycosylated residue at 783
PMID: 12775768, 15831954, 20129637
Follows, from another pathway: mRNA2 is translated to Spike (in Translation of Structural Proteins)
Next: step 2

(2) N-glycan trimming of Spike
Reaction: N-glycan Spike + H2O -> trimmed unfolded N-glycan Spike + beta-D-glucose
Compartment: endoplasmic reticulum lumen
Catalysed by: ER alpha-glucosidases, glucan 1,3-alpha-glucosidase activity (EC 3.2.1.84)
Inhibitors (-): ER-alpha glucosidases:ER-alpha glucosidase inhibitors
N-glycan side chains on the nascent SARS-CoV-1 spike protein get their terminal glucose moieties cleaved by ER glucosidases I and II, before folding. Iminosugars inhibit this process and are good candidates for broad-spectrum anivirals (Zhao et al, 2015).
Where:
  trimmed unfolded N-glycan Spike: with N-glycosylated residue at 1056, N-glycosylated residue at 1080, N-glycosylated residue at 109, N-glycosylated residue at 1140, N-glycosylated residue at 1155, N-glycosylated residue at 1176, N-glycosylated residue at 118, N-glycosylated residue at 119, N-glycosylated residue at 158, N-glycosylated residue at 227, N-glycosylated residue at 269, N-glycosylated residue at 318, N-glycosylated residue at 330, N-glycosylated residue at 357, N-glycosylated residue at 589, N-glycosylated residue at 699, N-glycosylated residue at 783
  ER alpha-glucosidases = any of glucosidase II, MOGS
  glucosidase II = complex of PRKCSH, GANAB
  ER-alpha glucosidases:ER-alpha glucosidase inhibitors = complex of ER-alpha-glucosidase inhibitors, ER alpha-glucosidases
  ER-alpha-glucosidase inhibitors = any of 1-deoxynojirimycin, 1-deoxynojirimycin-1-sulfonic acid, N-ethyl-1-deoxynojirimycin, miglitol, miglustat
  1-deoxynojirimycin = 1-deoxynojirimycin [Guide to Pharmacology:4642]
  1-deoxynojirimycin-1-sulfonic acid = 1-deoxynojirimycin-1-sulfonic acid [Guide to Pharmacology:4744]
  N-ethyl-1-deoxynojirimycin = N-ethyl-1-deoxynojirimycin [Guide to Pharmacology:4586]
  miglitol = miglitol [Guide to Pharmacology:4842]
  miglustat = miglustat [Guide to Pharmacology:4841]
PMID: 25348530
Next: step 3

(3) Trimmed spike protein binds to calnexin
Reaction: trimmed unfolded N-glycan Spike -> trimmed N-glycan Spike
Compartment: endoplasmic reticulum lumen
Catalysed by: CANX, protein folding chaperone
Calnexin transiently binds the unfolded spike protein and prevents its aggregation and premature degradation, ensuring its correct folding (Fukushi et al, 2012)
Where:
  trimmed N-glycan Spike: with N-glycosylated residue at 1056, N-glycosylated residue at 1080, N-glycosylated residue at 109, N-glycosylated residue at 1140, N-glycosylated residue at 1155, N-glycosylated residue at 1176, N-glycosylated residue at 118, N-glycosylated residue at 119, N-glycosylated residue at 158, N-glycosylated residue at 227, N-glycosylated residue at 269, N-glycosylated residue at 318, N-glycosylated residue at 330, N-glycosylated residue at 357, N-glycosylated residue at 589, N-glycosylated residue at 699, N-glycosylated residue at 783
PMID: 22915798
Next: step 4

(4) Spike protein gets palmitoylated
Reaction: trimmed N-glycan Spike + palmitoyl-CoA -> trimmed N-glycan-PALM-Spike + CoA-SH
Compartment: endoplasmic reticulum lumen
Two of the four cysteine-rich clusters of the SARS-CoV-1 spike protein are modified by palmitoylation. This is required for the protein's partitioning into detergent-resistant membranes and for cell–cell fusion. In general, palmitoylation is usually non-enzymatic (Petit et al, 2007; McBride and Machamer, 2010; Veit, 2012).
Where:
  trimmed N-glycan-PALM-Spike: with palmitoylated-L-cysteine, N-glycosylated residue at 1056, N-glycosylated residue at 1080, N-glycosylated residue at 109, N-glycosylated residue at 1140, N-glycosylated residue at 1155, N-glycosylated residue at 1176, N-glycosylated residue at 118, N-glycosylated residue at 119, N-glycosylated residue at 158, N-glycosylated residue at 227, N-glycosylated residue at 269, N-glycosylated residue at 318, N-glycosylated residue at 330, N-glycosylated residue at 357, N-glycosylated residue at 589, N-glycosylated residue at 699, N-glycosylated residue at 783
  CoA-SH = coenzyme A(4-)
PMID: 20580052, 17134730
Next: step 5

(5) Spike protein forms a homotrimer
Reaction: 3 trimmed N-glycan-PALM-Spike -> trimmed N-glycan-PALM-Spike trimer
Compartment: endoplasmic reticulum lumen
The SARS-Cov spike protein forms a homotrimer that is not disullfide-linked (Song et al, 2004).
Where:
  trimmed N-glycan-PALM-Spike trimer = complex of 3 trimmed N-glycan-PALM-Spike
PMID: 15367599
Next: step 6

(6) Spike trimer translocates to ERGIC
Reaction: trimmed N-glycan-PALM-Spike trimer [endoplasmic reticulum lumen] -> trimmed N-glycan-PALM-Spike trimer [endoplasmic reticulum-Golgi intermediate compartment]
Trimmed palmitoylated Spike protein trimers become associated with the ERGIC (ER-Golgi Intermediate Compartment) (Fung & Liu 2019).
PMID: 31226023
Next: step 7

(7) Spike trimer glycoside chains are extended
Reaction: trimmed N-glycan-PALM-Spike trimer + UDP-N-acetyl-alpha-D-glucosamine(2−) -> H+ + UDP + complex N-glycan-PALM-Spike trimer
Compartment: endoplasmic reticulum-Golgi intermediate compartment
Catalysed by: MGAT1 [endoplasmic reticulum-Golgi intermediate compartment membrane], acetylglucosaminyltransferase activity (EC 2.4.1)
In the cis- to medial Golgis, conversion of high-mannose to complex type N-glycans side chains of Spike occurs. The N-acetylglucosaminyltransferase called GlcNAc-TI (MGAT1) adds a GlcNAc residue in the core of some high-mannose chains (Ritchie et al, 2010; Nal et al, 2005, Song et al, 2004).
Where:
  UDP-N-acetyl-alpha-D-glucosamine(2−) = UDP-N-acetyl-alpha-D-glucosamine(2-)
  complex N-glycan-PALM-Spike trimer = complex of 3 complex N-glycan-PALM-Spike
  complex N-glycan-PALM-Spike: with palmitoylated-L-cysteine, N-glycosylated residue at 1056, N-glycosylated residue at 1080, N-glycosylated residue at 109, N-glycosylated residue at 1140, N-glycosylated residue at 1155, N-glycosylated residue at 1176, N-glycosylated residue at 118, N-glycosylated residue at 119, N-glycosylated residue at 158, N-glycosylated residue at 227, N-glycosylated residue at 269, N-glycosylated residue at 318, N-glycosylated residue at 330, N-glycosylated residue at 357, N-glycosylated residue at 589, N-glycosylated residue at 699, N-glycosylated residue at 783
PMID: 15831954, 20129637, 15367599
Leads on, in another pathway, to: Recruitment of Spike trimer to assembling virion (in Virion Assembly and Release)

(8) ER-alpha glucosidases bind ER-alpha glucosidase inhibitors
Reaction: ER-alpha-glucosidase inhibitors + ER alpha-glucosidases -> ER-alpha glucosidases:ER-alpha glucosidase inhibitors
Compartment: endoplasmic reticulum lumen
Inhibition of host cellular functions required for viral replication is considered another host-targeting antiviral strategy. Extensive pharmacological studies have validated ER glucosidases as valuable host antiviral targets against many enveloped viruses (Chang et al. 2013). Most known ER glucosidase inhibitors are imino sugars like 1-deoxynojirimycin (DNJ) and castanopermine (CAST) derivatives (Taylor et al. 1994).
It is generally believed that inhibition of ER glucosidase I and/or II prevents the removal of the terminal glucose moieties on N-linked glycans and results in misfolding and retention of glycoproteins in the ER and ultimate degradation via the ER-associated degradation (ERAD) pathway (Simsek et al. 2005, Alonzi et al. 2013). As a consequence of the abnormal trafficking and degradation of viral glycoproteins, virion assembly and secretion are inhibited (Chang et al. 2009, Taylor et al. 1998).
Long-term suppression of ER glucosidases I and/or II with more potent inhibitors may cause significant side effects, particularly in nerve and immune systems (Sadat et al. 2014).
PMID: 23503623, 7986008, 24716661, 19223639, 23816430, 16188993

Members (5): CANX, GANAB, MGAT1, MOGS, PRKCSH
Severe acute respiratory syndrome-related coronavirus genes: S